Regulon: Fur regulon
Species: Vibrio anguillarum 775
Database: CollecTF
Regulator gene: P37736

Repressed targets (2):
- VAA_01392: site AATGATAGTAATTACCATT at NC_015633.1:1597198-1597216, Beta-gal reporter assay, Primer Extension assay, Visual sequence inspection, PMID 16515846
- VAA_01389: site AATAAGATCAATTATCAAT at NC_015633.1:1593523-1593541, Beta-gal reporter assay, Primer Extension assay, Visual sequence inspection, PMID 16515846
